Regulon: His_leader regulon
Species: Salmonella typhimurium LT2
Database: RegPrecise 3
Biological process: Histidine biosynthesis
Regulator family: RF00514
Regulog: His_leader - Enterobacteriales
Regulator type: RNA regulatory element
Size: 8 genes in 1 operons
Method: comparative genomics reconstruction; positions are relative to the first gene's start codon

Regulated operons:
Operon hisG-hisD-hisC-hisB-hisH-hisA-hisF-hisI
  Element: CATCATCACCATCAT... at -170 (score 130.6)
  hisG (STM2071): ATP phosphoribosyltransferase (EC 2.4.2.17)
  hisD (STM2072): Histidinol dehydrogenase (EC 1.1.1.23)
  hisC (STM2073): Histidinol-phosphate aminotransferase (EC 2.6.1.9)
  hisB (STM2074): Histidinol-phosphatase (EC 3.1.3.15) / Imidazoleglycerol-phosphate dehydratase (EC 4.2.1.19)
  hisH (STM2075): Imidazole glycerol phosphate synthase amidotransferase subunit (EC 2.4.2.-)
  hisA (STM2076): Phosphoribosylformimino-5-aminoimidazole carboxamide ribotide isomerase (EC 5.3.1.16)
  hisF (STM2077): Imidazole glycerol phosphate synthase cyclase subunit (EC 4.1.3.-)
  hisI (STM2078): Phosphoribosyl-AMP cyclohydrolase (EC 3.5.4.19) / Phosphoribosyl-ATP pyrophosphatase (EC 3.6.1.31)
